Left side:
- a 1-O-alkyl-sn-glycero-3-phosphocholine [1-alkyl-sn-glycero-3-phosphocholine]: CHEBI:30909; formula C8H19NO6PR, charge 0; SMILES *OC[C@@H](O)COP(=O)([O-])OCC[N+](C)(C)C
- H2O [water]: CHEBI:15377; formula H2O, charge 0; SMILES O
Right side:
- a 1-O-alkyl-sn-glycero-3-phosphate [1-alkyl-sn-glycerol 3-phosphate(2−)]: CHEBI:58014; formula C3H6O6PR, charge -2; SMILES [1*]OC[C@@H](O)COP(=O)([O-])[O-]
- choline: CHEBI:15354; formula C5H14NO, charge 1; SMILES C[N+](C)(C)CCO
- H(+) [hydron]: CHEBI:15378; formula H, charge 1; SMILES [H+]
Reaction SMILES (left to right): *OC[C@@H](O)COP(=O)([O-])OCC[N+](C)(C)C.[H]O[H]>>[1*]OC[C@@H](O)COP(=O)([O-])[O-].C[N+](C)(C)CCO.[H+]
Status: approved, chemically balanced.

Enzymes curated in Swiss-Prot (7 proteins, 4 organisms):
- Homo sapiens (Human): ENPP2, Autotaxin (Q13822; physiological direction left-to-right; experimental; PMID:21393252); GDPD1, Lysophospholipase D GDPD1 (Q8N9F7; physiological direction left-to-right; by similarity)
- Mus musculus (Mouse): Gdpd1, Lysophospholipase D GDPD1 (Q9CRY7; physiological direction left-to-right; experimental; PMID:25528375); Enpp2, Autotaxin (Q9R1E6; physiological direction left-to-right; by similarity)
- Bos taurus (Bovine): ENPP2, Autotaxin (A1A4K5; physiological direction left-to-right; by similarity)
- Rattus norvegicus (Rat): Gdpd1, Lysophospholipase D GDPD1 (Q0VGK4; physiological direction left-to-right; by similarity); Enpp2, Autotaxin (Q64610; physiological direction left-to-right; by similarity)

Literature: PMID:25528375, PMID:597368

These participants make up RHEA:39927: a 1-O-alkyl-sn-glycero-3-phosphocholine + H2O = a 1-O-alkyl-sn-glycero-3-phosphate + choline + H(+)
General form of 2 reaction(s):
- 1-O-hexadecyl-sn-glycero-3-phosphocholine + H2O = 1-O-hexadecyl-sn-glycero-3-phosphate + choline + H(+) (RHEA:41143)
- 1-O-(9Z-octadecenyl)-sn-glycero-3-phosphocholine + H2O = 1-O-(9Z-octadecenyl)-sn-glycero-3-phosphate + choline + H(+) (RHEA:41684)
